BAK1: pathway-derived functional interactions
Reactome functional interaction network. Organism: Homo sapiens.

- BAK1 acts on [activation] APAF1, CYCS, DIABLO.
- BAK1 acts on [catalysis] AIFM1.
- BAK1 is acted on by [catalysis] BOK.
- BAK1 is acted on by [expression control, same complex, shared input] TP53.
- BAK1 is acted on by [expression control] CTCF, STAT1.
- BAK1 is functionally linked, without direction, to [same complex, same reaction] BCL2L1.
- BAK1 is functionally linked, without direction, to [same complex, shared input] BID.
- BAK1 is functionally linked, without direction, to [same complex] MCL1.
- BAK1 is functionally linked, without direction, to [same reaction] GSDMD, GSDME.
- BAK1 is inhibited by (-) [inhibition, same complex, shared input] BCL2.
- BAK1 is inhibited by (-) [inhibition] HSPA5.